Organism: Escherichia coli K-12 MG1655
EC: 2.1.1.199
Location: Cytoplasm
General function: Cell wall/membrane/envelope biogenesis
Specific function: Specifically methylates the N4 position of cytidine in position 1402 (C1402) of 16S rRNA. In vitro, active on the assembled 30S subunit, but not naked 16S rRNA or 70S ribosomes

## Metabolites
S-Adenosylhomocysteine

## Gene Ontology
Function: catalytic activity; methyltransferase activity; transferase activity; transferase activity, transferring one-carbon groups

## References
PMID 9278503, PMID 10572301, PMID 10493123, PMID 2187182, PMID 16738553, PMID 19965768, PMID 6350821, PMID 1630901

Protein: Ribosomal RNA small subunit methyltransferase H (rsmH, b0082, UniProt P60390); also called 16S rRNA m(4)C1402 methyltransferase, rRNA (cytosine-N(4)-)-methyltransferase RsmH